COASY (Homo sapiens): relations recorded in Comparative Toxicogenomics Database
Gene-to-gene relations here were derived automatically, often by joining two papers through a shared chemical. They need not mean that one gene acts on the other.

COASY has its expression controlled by INS [PMID 28628672].
COASY has its state changed by OGA.
COASY is affected by 2,2',4,4'-Tetrabromodiphenyl ether [PMID 31675489]; 2,4,6-tribromophenol [PMID 31675489]; 2,4-dibromophenyl 2,4,6-tribromophenyl ether [PMID 31675489]; 3,3',5,5'-tetrabromobisphenol A [PMID 31675489]; 3-isobutyl-1-methyl-7H-xanthine [PMID 28628672]; Arsenic Trioxide [PMID 25419056]; Bisphenol B [PMID 34186270]; Lactic Acid [PMID 30851411]; aristolochic acid A [PMID 33212167]; benzo[a]pyrene [PMID 27901495]; bisphenol A [PMID 21786754, 28628672, 30903817, 31675489]; copper(II) sulfate [PMID 19549813]; decabromodiphenyl ether [PMID 31675489]; dexamethasone [PMID 28628672]; disodium selenite [PMID 18175754]; enzyme inhibitor [PMID 23301498]; glycidyl methacrylate [PMID 36641056]; indometacin [PMID 28628672]; ivermectin [PMID 32959892]; paracetamol [PMID 21420995, 22230336]; picoxystrobin [PMID 33512557]; potassium chromate [PMID 22714537]; pyrimidifen [PMID 33512557]; rotenone [PMID 33512557]; tetrahydropalmatine [PMID 20109541].
COASY is affected by valproic acid [PMID 15901671, 29154799].